Paranoid Schizophrenia
Organism: Homo sapiens
Source: DisGeNet, disease

Members (17):
1. ALDH3B1, CALR, CCKAR, CYP2B6, DDC, DPYSL2, HLA-A, HLA-DRB4, HSPA1A, HSPA1L, IFNG, IL2, IL4, NTRK2, TNFRSF1B, TPH2, YWHAZ